Pathway figure: Proposed model for the HGH solution-induced HPMC death
Paper: Human Peritoneal Mesothelial Cell Death Induced by High-Glucose Hypertonic Solution Involves Ca2+ and Na+ Ions and Oxidative Stress with the Participation of PKC/NOX2 and PI3K/Akt Pathways. Felipe Simon, et al. Front Physiol. 2017;8:379. PMC5468383, F6

Caption: Proposed model for the HGH solution-induced HPMC death. HGH solution increases of Ca2+ (1) and Na+ (2) levels are potentially dependent on ion channel activities. A sodium influx could generate membrane depolarization (3), which can induce voltage-activated calcium channel opening (4) and cell death (5). Intracellular calcium may activate enzymes, including PKC (6), PLC (7), and NOS (8). Increased ROS level could trigger HGH-induced HPMC death (9), and NOS-dependent NO generation would be relevant in inducing HPMC death (9–10). HGH-induced HPMC death could be carried out through the PLC/PKC/NOX/ROS signaling pathway (12–15). In line with this, NOX2 might be involved in both HGH-induced ROS production (14) and HPMC death (9). Furthermore, PKC activation may occur as a consequence of PLC-mediated G-protein activation (16–17). The PI3K/Akt pathway could also involved in the HPMC death induced by HGH exposure (18–19), and would be mainly activated through the activation of tyrosine-kinase receptors (20–21). HGH, high-glucose hypertonic; NOS, nitric oxide synthase; NO, nitric oxide; H2O2, hydrogen peroxide; HPMC, human peritoneal mesothelial cells; PKC, protein kinase C; NOX, nicotinamide adenine dinucleotide phosphate-oxidase; PI3-K, phosphatidylinositol 3-kinase; Akt, protein kinase B. Solid arrow: direct activation. Discontinuous arrow: indirect/unknown activation mechanism or potential effect.
